PRC1 (SGD:S000004912)
Organism: Saccharomyces cerevisiae S288C
Type: Gene Ontology causal activity model

Annotated activities:
- PRC1 acts in macroautophagy [genetic interaction: PMID 29514932]
- PRC1 acts in zymogen activation (part of cellular response to nitrogen starvation; occurs in vacuolar lumen; input APE1) [genetic interaction: PMID 29514932]
- PRC1 acts in zymogen activation (part of cellular response to nitrogen starvation; occurs in vacuolar lumen; input PRB1) [genetic interaction: PMID 29514932]
- PRC1 acts in phytochelatin biosynthetic process [mutant phenotype: PMID 17408619]
- PRC1 has serine-type carboxypeptidase activity; input APE1; occurs in vacuolar lumen; part of cellular response to nitrogen starvation [genetic interaction: PMID 29514932]
- PRC1 has serine-type carboxypeptidase activity; occurs in vacuolar lumen; part of cellular response to nitrogen starvation [mutant phenotype: PMID 29514932]
- PRC1 has serine-type carboxypeptidase activity; input PRB1; occurs in vacuolar lumen; part of cellular response to nitrogen starvation [genetic interaction: PMID 29514932]
- PRC1 has serine-type carboxypeptidase activity [direct assay: PMID 8679540]
Other statements:
- PRC1 (located in cytoplasm) [high throughput direct assay: PMID 11914276]
- PRC1 (located in endoplasmic reticulum) [high throughput direct assay: PMID 11914276]
- PRC1 (located in fungal-type vacuole lumen) [direct assay: PMID 29514932]
- PRC1 (located in fungal-type vacuole) [high throughput direct assay: PMID 14562095]